Pathway: protein lipoylation via endogenous pathway
Organism: Mycobacterium sp. (strain KMS)

Class: Protein modification

Sub-pathway: protein N(6)-(lipoyl)lysine from octanoyl-[acyl-carrier-protein]
Step 1 of 2: Octanoyltransferase, gene lipB (Mkms_3377), UniProt A1UIB3, EC 2.3.1.181
  octanoyl-[ACP] + L-lysyl-[protein] = N(6)-octanoyl-L-lysyl-[protein] + holo-[ACP] + H(+) [RHEA:17665]
  Location: Cytoplasm
  Evidence for the pathway: by sequence model
Step 2 of 2: Lipoyl synthase, gene lipA (Mkms_3378), UniProt A1UIB4, EC 2.8.1.8
  [[Fe-S] cluster scaffold protein carrying a second [4Fe-4S](2+) cluster] + N(6)-octanoyl-L-lysyl-[protein] + 2 oxidized [2Fe-2S]-[ferredoxin] + 2 S-adenosyl-L-methionine + 4 H(+) = [[Fe-S] cluster scaffold protein] + N(6)-[(R)-dihydrolipoyl]-L-lysyl-[protein] + 4 Fe(3+) + 2 hydrogen sulfide + 2 5'-deoxyadenosine + 2 L-methionine + 2 reduced [2Fe-2S]-[ferredoxin] [RHEA:16585]
  Cofactors: [4Fe-4S] cluster
  Location: Cytoplasm
  Function: Catalyzes the radical-mediated insertion of two sulfur atoms into the C-6 and C-8 positions of the octanoyl moiety bound to the lipoyl domains of lipoate-dependent enzymes, thereby converting the octanoylated domains into lipoylated derivatives.
  Evidence for the pathway: by sequence model
